A KEGG ortholog group

Pathways
  Renin secretion (map04924)
  Pancreatic secretion (map04972)

Functional classification
  KEGG Orthology (KO) > Brite Hierarchies > Protein families: signaling and cellular processes > Ion channels
  Ion channels > Chloride channels > Chloride channel, calcium-activated (CaCC)

This ortholog is calcium-activated chloride channel regulator 3/4.
KEGG ortholog K05030
Symbol: CLCA3_4

Genes in model organisms
  Homo sapiens (human): CLCA4
  Mus musculus (house mouse): Clca3a1, Clca3b, Clca3a2, Clca4a, Clca4b
  Rattus norvegicus (rat): Clca5, Clca4, Clca4l
  Danio rerio (zebrafish): clca5.2, clca1

Cross-references
  GO: 0005229
  TC: 1.A.13.1

References
  Agnel M et al. Identification of three novel members of the calcium-dependent chloride channel (CaCC) family predominantly expressed in the digestive tract and trachea. FEBS Lett 455:295-301 (1999) doi:10.1016/S0014-5793(99)00891-1
  Gandhi R et al. Molecular and functional characterization of a calcium-sensitive chloride channel from mouse lung. J Biol Chem 273:32096-101 (1998) PMID:9822685
  Lee D et al. Induction of mouse Ca(2+)-sensitive chloride channel 2 gene during involution of mammary gland. Biochem Biophys Res Commun 264:933-7 (1999) doi:10.1006/bbrc.1999.1583
  Elble RC et al. Molecular and functional characterization of a murine calcium-activated chloride channel expressed in smooth muscle. J Biol Chem 277:18586-91 (2002) doi:10.1074/jbc.M200829200
